A compound

## Properties
  Formula: C14H12Cl2O
  Exact mass: 266.0265
  Mol weight: 267.15

## Reactions
  this compound + H2O <=> Bis(4'-chlorophenyl)acetate + 4 H+ (R05251)
  1-Chloro-2,2-bis(4'-chlorophenyl)ethane + H2O <=> this compound + Hydrochloric acid (R05477)
  this compound <=> unsym-Bis(4'-chlorophenyl)ethylene + H2O (R05478)
  Bis(4'-chlorophenyl)acetate <=> this compound + H2O (R05481)

The compound described above: 2,2-Bis(4'-chlorophenyl)ethanol
KEGG compound C06639
Also called: DDOH

## Cross-references
  CAS: 2642-82-2
  PubChem: 8865
  ChEBI: 28410
  J-GLOBAL: J2.162H
